Regulon: LexA regulon
Organism: Reinekea sp. MED297
Source: RegPrecise 3
Regulator type: Transcription factor
Regulation mode: repressor
Size: 12 genes in 9 operons
Method: comparative genomics reconstruction; positions are relative to the first gene's start codon
Biological process: SOS response
Effector: DNA damage
Regulator family: LexA
Regulator locus tag: MED297_16754
Regulog: LexA - Oceanospirillales/Alteromonadales

Regulated operons:
- recA-recX. Site: TACTGGTCATTCATACAGCA at -31 (score 5). Genes: recA (MED297_13572): Recombinase A; recX (MED297_13577): Regulatory protein RecX.
- imuA-imuB-dnaE2. Site: TACTGTATATACATACAGTT at -35 (score 6.3). Genes: imuA (MED297_04849): Predicted RecA/RadA recombinase; imuB (MED297_04854): DNA polymerase-like protein PA0670; dnaE2 (MED297_04859): DNA polymerase III alpha subunit (EC 2.7.7.7).
- recN. Site: AACTGTATATATATACATAT at -82 (score 5.8). Genes: recN (MED297_09676): DNA repair protein RecN.
- sulA. Site: TACTGTTTATTTATACAGGC at -30 (score 5.7). Genes: sulA (MED297_16639): Cell division inhibitor sulA.
- lexA. Site: TACTGTATATATTAACAGGC at -28 (score 5.8). Genes: lexA (MED297_16754): SOS-response repressor and protease LexA (EC 3.4.21.88).
- dinB. Site: AACTGTATAAGCATACAGGT at -28 (score 5.4). Genes: dinB (MED297_03315): DNA polymerase IV (EC 2.7.7.7).
- uvrD. Site: CCCTGTTTTTTTATACAGTT at -27 (score 5.1). Genes: uvrD (MED297_19917): ATP-dependent DNA helicase II.
- intIA. Site: TACTGTATAAATATACATAT at -45 (score 5.9). Genes: intIA (MED297_04517): Integron integrase IntI4.
- uvrA. Site: GACTGTACACATATACAGTA at -188 (score 5.7). Genes: uvrA (MED297_12852): Excinuclease ABC subunit A.
